A lipid-related gene of Danio rerio (LIPID MAPS Proteome Database).

Cofactor: Name=heme; Xref=ChEBI:CHEBI:30413; Evidence= ;
Function: Involved in the metabolism of retinoic acid (RA), rendering this classical morphogen inactive through oxidation. Appears to be involved in the inactivation of all-trans-retinoic acid (RA). Plays a role in skeletal development.
Similarity: Belongs to the cytochrome P450 family.
Subcellular Location: Endoplasmic reticulum membrane {ECO:0000250}; Peripheral membrane protein . Microsome membrane ; Peripheral membrane protein .
GO function: heme binding (IEA); iron ion binding (IEA); monooxygenase activity (IEA); oxidoreductase activity, acting on paired donors, with incorporation or reduction of molecular oxygen (IEA)
GO process: bone morphogenesis (IMP); cartilage morphogenesis (IMP); coronal suture morphogenesis (IMP); cranial suture morphogenesis (IMP); embryonic cranial skeleton morphogenesis (IMP); head morphogenesis (IMP); hindbrain development (IGI); negative regulation of retinoic acid receptor signaling pathway (IDA); regulation of ossification (IMP); retinoic acid catabolic process (IMP); retinoic acid metabolic process (TAS); rhombomere 4 morphogenesis (IGI)
GO component: endoplasmic reticulum (IEA); membrane (IEA)
Domains: Cytochrome P450; Cytochrome P450, E-class, group IV; Cytochrome P450, conserved site

Together, these records describe cyp26b1, cytochrome P450, family 26, subfamily b, polypeptide 1 (Danio rerio).